MNXR145225: Hydroxymethylglutaryl-CoA lyase

Reaction: (3S)-3-hydroxy-3-methylglutaryl-CoA = acetyl-CoA + acetoacetate
Mass and charge balanced.
Compounds:
- (3S)-3-hydroxy-3-methylglutaryl-CoA (MNXM1104235; chebi:43074), C27H39N7O20P3S, charge -5, SMILES CC(C)(COP(=O)([O-])OP(=O)([O-])OC[C@H]1O[C@@H](N2C=NC3=C2N=CN=C3N)[C@H](O)[C@@H]1OP(=O)([O-])[O-])[C@@H](O)C(=O)NCCC(=O)NCCSC(=O)C[C@@](C)(O)CC(=O)[O-]
- acetyl-CoA (MNXM1104266; chebi:57288), C23H34N7O17P3S, charge -4, SMILES CC(=O)SCCNC(=O)CCNC(=O)[C@H](O)C(C)(C)COP(=O)([O-])OP(=O)([O-])OC[C@H]1O[C@@H](N2C=NC3=C2N=CN=C3N)[C@H](O)[C@@H]1OP(=O)([O-])[O-]
- acetoacetate (MNXM729595; chebi:13705), C4H5O3, charge -1, SMILES CC(=O)CC(=O)[O-]
EC numbers: 4.1.3.4 (hydroxymethylglutaryl-CoA lyase)

The same reaction in each source database:
- BiGG HMGL (Hydroxymethylglutaryl-CoA lyase): Acetoacetate + Acetyl-CoA = Hydroxymethylglutaryl CoA C27H39N7O20P3S
- BiGG HMGL_1 (Hydroxymethylglutaryl-coa lyase): Acetyl-CoA + H+ + Acetoacetate = Hydroxymethylglutaryl CoA C27H39N7O20P3S
- BiGG HMGL_2 (HMGL 2): Acetoacetate + Acetyl-CoA + H+ = Hydroxymethylglutaryl CoA C27H39N7O20P3S
- BiGG HMGLm (Hydroxymethylglutaryl-CoA lyase): Acetyl-CoA + Acetoacetate = Hydroxymethylglutaryl CoA C27H39N7O20P3S
- BiGG HMGLr (Hydroxymethylglutaryl-CoA lyase): Acetyl-CoA + Acetoacetate = Hydroxymethylglutaryl CoA C27H39N7O20P3S
- BiGG HMGLx (Hydroxymethylglutaryl-CoA lyase): Acetyl-CoA + Acetoacetate = Hydroxymethylglutaryl CoA C27H39N7O20P3S
- KEGG R01360 ((S)-3-hydroxy-3-methylglutaryl-CoA acetoacetate-lyase (acetyl-CoA-forming)): (S)-3-Hydroxy-3-methylglutaryl-CoA <=> Acetyl-CoA + Acetoacetate
- MetaCyc HYDROXYMETHYLGLUTARYL-COA-LYASE-RXN: (S)-3-hydroxy-3-methylglutaryl-CoA => acetoacetate + acetyl-CoA
- Rhea 24404: (3S)-3-hydroxy-3-methylglutaryl-CoA = acetoacetate + acetyl-CoA
- SABIO-RK 1564: 3-Hydroxy-3-methylglutaryl-CoA = Acetyl-CoA + Acetoacetate
- ModelSEED rxn00991 ((S)-3-hydroxy-3-methylglutaryl-CoA acetoacetate-lyase (acetyl-CoA-forming); (S)-3-Hydroxy-3-methylglutaryl-CoA acetoacetate-lyase; (S)-3-hydroxy-3-methylglutaryl-CoA acetoacetate-lyase; 3-hydroxy-3-methylglutarate-CoA lyase; 3-hydroxy-3-methylglutaryl CoA cleaving enzyme; 3-hydroxy-3-methylglutaryl coenzyme A lyase; 3-hydroxy-3-methylglutaryl-CoA lyase; HMG-CoA lyase; R01360; hydroxymethylglutaryl coenzyme A lyase; hydroxymethylglutaryl coenzyme A-cleaving enzyme; hydroxymethylglutaryl-CoA lyase): HMG-CoA = Acetyl-CoA + Acetoacetate
- ModelSEED rxn27937 (hydroxymethylglutaryl coenzyme A lyase; (S)-3-Hydroxy-3-methylglutaryl-CoA acetoacetate-lyase; (S)-3-hydroxy-3-methylglutaryl-CoA acetoacetate-lyase; (S)-3-hydroxy-3-methylglutaryl-CoA acetoacetate-lyase (acetyl-CoA-forming); 3-hydroxy-3-methylglutarate-CoA lyase; 3-hydroxy-3-methylglutaryl CoA cleaving enzyme; 3-hydroxy-3-methylglutaryl coenzyme A lyase; 3-hydroxy-3-methylglutaryl-CoA lyase; HMG-CoA lyase; HYDROXYMETHYLGLUTARYL-COA-LYASE-RXN.m; hydroxymethylglutaryl coenzyme A-cleaving enzyme; hydroxymethylglutaryl-CoA lyase): HMG-CoA = Acetyl-CoA + Acetoacetate
- VMH HMGL: Hydroxymethylglutaryl-CoA => Acetyl-CoA + Acetoacetate
- VMH HMGLm: Hydroxymethylglutaryl-CoA => Acetyl-CoA + Acetoacetate
- VMH HMGLx: Hydroxymethylglutaryl-CoA => Acetyl-CoA + Acetoacetate
